Organism: Schizosaccharomyces pombe 972h-

Components:
1. cka1 (Casein kinase II subunit alpha, UniProt P40231)
2. ckb1 (Casein kinase II subunit beta, UniProt P40232)

EC: 2.7.11.1
Rhea reactions: RHEA:17989, RHEA:46608
Evidence: biological system reconstruction evidence based on inference from background scientific knowledge used in manual assertion (ECO:0005547)
References: PMID 25410910

Complex: Casein kinase II, ckb1 variant
Complex Portal accession: CPX-26514

Serine/threonine-protein kinase complex involved in regulation of cell cycle progression. CK2 may also have role(s) in inhibiting apoptosis. Phosphorylates serine or threonine residues proximal to acidic amino acids (consensus Ser-Xaa-Xaa-Acidic where acidic residue may be Glu, Asp, pSer or pTYr).

Gene Ontology: protein kinase CK2 complex (GO:0005956); protein serine/threonine kinase activity (GO:0004674)